Equation: a 3',5'-unsubstituted flavanone + 2 reduced [NADPH--hemoprotein reductase] + 2 O2 = a 3',5'-dihydroxyflavanone + 2 oxidized [NADPH--hemoprotein reductase] + 2 H2O + 2 H(+)
Left side:
- a 3',5'-unsubstituted flavanone [3',5'-unsubstituted flavanone]: CHEBI:138897; formula C15H2O2R10, charge 0; SMILES *c1cc(*)c(C2(*)Oc3c(*)c(*)c(*)c(*)c3C(=O)C2(*)*)c(*)c1
- 2 x reduced [NADPH--hemoprotein reductase]: GENERIC:11964; reactive part FMNH2 (CHEBI:57618)
- 2 x O2 [dioxygen]: CHEBI:15379; formula O2, charge 0; SMILES O=O
Right side:
- a 3',5'-dihydroxyflavanone [3',5'-dihydroxyflavanone]: CHEBI:48025; formula C15H2O4R10, charge 0; SMILES *c1c(*)c(*)c2c(c1*)OC(*)(c1c(*)c(O)c(*)c(O)c1*)C(*)(*)C2=O
- 2 x oxidized [NADPH--hemoprotein reductase]: GENERIC:11965; reactive part FMN (CHEBI:58210)
- 2 x H2O [water]: CHEBI:15377; formula H2O, charge 0; SMILES O
- 2 x H(+) [hydron]: CHEBI:15378; formula H, charge 1; SMILES [H+]
Reaction SMILES (left to right): *C1=CC(*)=C(C2(*)OC3=C(C(=O)C2(*)*)C(*)=C(*)C(*)=C3*)C(*)=C1.CC1=C(C)C=C2C(=C1)NC1=C(NC(=O)NC1=O)N2C[C@H](O)[C@H](O)[C@H](O)COP(=O)([O-])[O-].CC1=C(C)C=C2C(=C1)NC1=C(NC(=O)NC1=O)N2C[C@H](O)[C@H](O)[C@H](O)COP(=O)([O-])[O-].O=O.O=O>>*C1=C(*)C2=C(C(=O)C(*)(*)C(*)(C3=C(*)C(O)=C(*)C(O)=C3*)O2)C(*)=C1*.CC1=C(C)C=C2C(=C1)/N=C1/C(=O)[N-]C(=O)N=C1N2C[C@H](O)[C@H](O)[C@H](O)COP(=O)([O-])[O-].CC1=C(C)C=C2C(=C1)/N=C1/C(=O)[N-]C(=O)N=C1N2C[C@H](O)[C@H](O)[C@H](O)COP(=O)([O-])[O-].[H]O[H].[H]O[H].[H+].[H+]
Status: approved, chemically balanced.
General form of 3 reaction(s):
- (2S)-naringenin + 2 reduced [NADPH--hemoprotein reductase] + 2 O2 = (2S)-dihydrotricetin + 2 oxidized [NADPH--hemoprotein reductase] + 2 H2O + 2 H(+) (RHEA:61104)
- (2R,3R)-dihydrokaempferol + 2 reduced [NADPH--hemoprotein reductase] + 2 O2 = (2R,3R)-dihydromyricetin + 2 oxidized [NADPH--hemoprotein reductase] + 2 H2O + 2 H(+) (RHEA:61108)
- kaempferol + 2 reduced [NADPH--hemoprotein reductase] + 2 O2 = myricetin + 2 oxidized [NADPH--hemoprotein reductase] + 2 H2O + 2 H(+) (RHEA:61120)

Enzymes curated in Swiss-Prot (8 proteins, 6 organisms):
- Crocosmia x crocosmiiflora (Montbretia) (Crocosmia aurea x Crocosmia pottsii): CYP75B138 (A0A4D6Q414; physiological direction left-to-right; experimental; PMID:31004005)
- Petunia hybrida (Petunia): CYP75A1 (P48418; physiological direction left-to-right; experimental; PMID:10476065); CYP75A3 (P48419; physiological direction left-to-right; by similarity)
- Campanula medium (Canterbury bells): CYP75A6 (O04773; physiological direction left-to-right; by similarity)
- Eustoma russellianum (Showy prairie gentian) (Eustoma grandiflorum): CYP75A7 (O04790; physiological direction left-to-right; curator inference; PMID:10567704); CYP75A5 (Q96418; physiological direction left-to-right; by similarity)
- Gentiana triflora (Clustered gentian): CYP75A4 (Q96581; physiological direction left-to-right; by similarity)
- Solanum melongena (Eggplant) (Aubergine): CYP75A2 (P37120; physiological direction left-to-right; by similarity)

Literature: PMID:9892710, PMID:10567704, PMID:12232356

Enzyme classification: EC 1.14.14.81, flavonoid 3',5'-hydroxylase
Gene Ontology function: GO:0033772 flavonoid 3',5'-hydroxylase activity
Cross-references: MetaCyc RXN-13192; KEGG R10069
Comment: Multi-step reaction: RHEA:10592 and RHEA:18797
Rhea entry RHEA:55448.
